Transcription factor: PRDM14 (PR/SET domain 14)
Species: Homo sapiens
Database: OmniPath curated transcription factor targets

Targets, with the resources that list them (147):
- ABCB5 (ATP binding cassette subfamily B member 5): DoRothEA, PAZAR; PMID 20953172
- ACOX3 (acyl-CoA oxidase 3, pristanoyl): DoRothEA, PAZAR; PMID 20953172
- ACTR2 (actin related protein 2): DoRothEA, PAZAR; PMID 20953172
- AIFM3 (AIF family member 3): DoRothEA, PAZAR; PMID 20953172
- ANP32B (acidic nuclear phosphoprotein 32 family member B): DoRothEA, HOCOMOCO, PAZAR; PMID 20953172
- ANXA3 (annexin A3): DoRothEA, HOCOMOCO, PAZAR; PMID 20953172
- ARL4C (ARF like GTPase 4C): DoRothEA, PAZAR; PMID 20953172
- ASXL1 (ASXL transcriptional regulator 1): DoRothEA, PAZAR; PMID 20953172
- ATP10A (ATPase phospholipid transporting 10A (putative)): DoRothEA, PAZAR; PMID 20953172
- BCAT2 (branched chain amino acid transaminase 2): DoRothEA, HOCOMOCO, PAZAR; PMID 20953172
- BCL7C (BAF chromatin remodeling complex subunit BCL7C): DoRothEA, PAZAR; PMID 20953172
- BCOR (BCL6 corepressor): DoRothEA, PAZAR, ReMap; PMID 20953172
- CANT1 (calcium activated nucleotidase 1): DoRothEA, PAZAR; PMID 20953172
- CBFA2T2 (CBFA2/RUNX1 partner transcriptional co-repressor 2): DoRothEA, PAZAR; PMID 20953172
- CBLN2 (cerebellin 2 precursor): DoRothEA, PAZAR; PMID 20953172
- CCDC50 (coiled-coil domain containing 50): DoRothEA, PAZAR; PMID 20953172
- CCDC85A (coiled-coil domain containing 85A): DoRothEA, PAZAR; PMID 20953172
- CD6 (CD6 molecule): DoRothEA, PAZAR, ReMap; PMID 20953172
- CDH2 (cadherin 2): DoRothEA, PAZAR; PMID 20953172
- CDX1 (caudal type homeobox 1): DoRothEA, PAZAR; PMID 20953172
- CHMP7 (charged multivesicular body protein 7): DoRothEA, PAZAR; PMID 20953172
- CLDN11 (claudin 11): DoRothEA, PAZAR; PMID 20953172
- CPLX1 (complexin 1): DoRothEA, PAZAR; PMID 20953172
- CSAD (cysteine sulfinic acid decarboxylase): DoRothEA, PAZAR; PMID 20953172
- CSMD1 (CUB and Sushi multiple domains 1): DoRothEA, PAZAR; PMID 20953172
- CWH43 (cell wall biogenesis 43 C-terminal homolog): DoRothEA, PAZAR; PMID 20953172
- DBX1 (developing brain homeobox 1): DoRothEA, PAZAR; PMID 20953172
- DIP2C (DIP2 acetate--CoA ligase C (putative)): DoRothEA, PAZAR; PMID 20953172
- DMRT1 (doublesex and mab-3 related transcription factor 1): DoRothEA, PAZAR; PMID 20953172
- DPYSL2 (dihydropyrimidinase like 2): DoRothEA, PAZAR; PMID 20953172
- DUSP6 (dual specificity phosphatase 6): DoRothEA, PAZAR; PMID 20953172
- ELF2 (E74 like ETS transcription factor 2): DoRothEA, PAZAR; PMID 20953172
- EXOC6 (exocyst complex component 6): DoRothEA, PAZAR; PMID 20953172
- FAM161A (FAM161 centrosomal protein A): DoRothEA, PAZAR; PMID 20953172
- FAM167A (family with sequence similarity 167 member A): DoRothEA, PAZAR; PMID 20953172
- FOXJ1 (forkhead box J1): DoRothEA, PAZAR; PMID 20953172
- FXR2 (FMR1 autosomal homolog 2): DoRothEA, HOCOMOCO, PAZAR; PMID 20953172
- FZD2 (frizzled class receptor 2): DoRothEA, PAZAR; PMID 20953172
- GBA1 (glucosylceramidase beta 1): DoRothEA, PAZAR; PMID 20953172
- GBF1 (golgi brefeldin A resistant guanine nucleotide exchange factor 1): DoRothEA, PAZAR; PMID 20953172
- GIMAP5 (GTPase, IMAP family member 5): DoRothEA, PAZAR; PMID 20953172
- GLI3 (GLI family zinc finger 3): DoRothEA, PAZAR; PMID 20953172
- GSN (gelsolin): DoRothEA, PAZAR; PMID 20953172
- GXYLT1 (glucoside xylosyltransferase 1): DoRothEA, PAZAR; PMID 20953172
- HES7 (hes family bHLH transcription factor 7): DoRothEA, PAZAR; PMID 20953172
- HHAT (hedgehog acyltransferase): DoRothEA, PAZAR; PMID 20953172
- IER5L (immediate early response 5 like): DoRothEA, PAZAR; PMID 20953172
- IL17RD (interleukin 17 receptor D): DoRothEA, PAZAR; PMID 20953172
- IL1RAPL1 (interleukin 1 receptor accessory protein like 1): DoRothEA, PAZAR; PMID 20953172
- KANK4 (KN motif and ankyrin repeat domains 4): DoRothEA, PAZAR; PMID 20953172
- KAZN (kazrin, periplakin interacting protein): DoRothEA, PAZAR, ReMap; PMID 20953172
- KCNA4 (potassium voltage-gated channel subfamily A member 4): DoRothEA, PAZAR; PMID 20953172
- KCNQ3 (potassium voltage-gated channel subfamily Q member 3): DoRothEA, HOCOMOCO, PAZAR; PMID 20953172
- KY (kyphoscoliosis peptidase): DoRothEA, PAZAR; PMID 20953172
- LEMD1 (LEM domain containing 1): DoRothEA, PAZAR; PMID 20953172
- LETM1 (leucine zipper and EF-hand containing transmembrane protein 1): DoRothEA, PAZAR; PMID 20953172
- LGI1 (leucine rich glioma inactivated 1): DoRothEA, PAZAR; PMID 20953172
- LHX2 (LIM homeobox 2): DoRothEA, PAZAR, ReMap; PMID 20953172
- LRIG1 (leucine rich repeats and immunoglobulin like domains 1): DoRothEA, PAZAR; PMID 20953172
- MACROH2A2 (macroH2A.2 histone): DoRothEA, PAZAR; PMID 20953172
- MAP7D1 (MAP7 domain containing 1): DoRothEA, HOCOMOCO, PAZAR, ReMap; PMID 20953172
- MBNL2 (muscleblind like splicing regulator 2): DoRothEA, PAZAR; PMID 20953172
- MEIG1 (meiosis/spermiogenesis associated 1): DoRothEA, PAZAR; PMID 20953172
- MEX3A (mex-3 RNA binding family member A): DoRothEA, PAZAR; PMID 20953172
- MICAL3 (microtubule associated monooxygenase, calponin and LIM domain containing 3): DoRothEA, PAZAR; PMID 20953172
- MIEF1 (mitochondrial elongation factor 1): DoRothEA, PAZAR; PMID 20953172
- MN1 (MN1 proto-oncogene, transcriptional regulator): DoRothEA, PAZAR; PMID 20953172
- MSX1 (msh homeobox 1): DoRothEA, HOCOMOCO, PAZAR; PMID 20953172
- MTAP (methylthioadenosine phosphorylase): DoRothEA, PAZAR; PMID 20953172
- MTCL3 (MTCL family member 3): DoRothEA, PAZAR; PMID 20953172
- MYF6 (myogenic factor 6): DoRothEA, PAZAR; PMID 20953172
- MYO1D (myosin ID): DoRothEA, PAZAR; PMID 20953172
- NECAP2 (NECAP endocytosis associated 2): DoRothEA, PAZAR; PMID 20953172
- NFIC (nuclear factor I C): DoRothEA, PAZAR, ReMap; PMID 20953172
- NKRF (NFKB repressing factor): DoRothEA, PAZAR; PMID 20953172
- NR2C2AP (nuclear receptor 2C2 associated protein): DoRothEA, PAZAR; PMID 20953172
- NR2F2 (nuclear receptor subfamily 2 group F member 2): DoRothEA, PAZAR; PMID 20953172
- NRIP1 (nuclear receptor interacting protein 1): DoRothEA, PAZAR; PMID 20953172
- OAF (out at first homolog): DoRothEA, PAZAR; PMID 20953172
- P3H4 (prolyl 3-hydroxylase family member 4 (inactive)): DoRothEA, PAZAR; PMID 20953172
- PAX7 (paired box 7): DoRothEA, PAZAR, ReMap; PMID 20953172
- PCDH9 (protocadherin 9): DoRothEA, HOCOMOCO, PAZAR; PMID 20953172
- PDE11A (phosphodiesterase 11A): DoRothEA, PAZAR; PMID 20953172
- PDGFB (platelet derived growth factor subunit B): DoRothEA, PAZAR; PMID 20953172
- PHC2 (polyhomeotic homolog 2): DoRothEA, HOCOMOCO, PAZAR, ReMap; PMID 20953172
- PIEZO2 (piezo type mechanosensitive ion channel component 2): DoRothEA, PAZAR; PMID 20953172
- PIK3R1 (phosphoinositide-3-kinase regulatory subunit 1): DoRothEA, PAZAR; PMID 20953172
- PMF1 (polyamine modulated factor 1): DoRothEA, PAZAR; PMID 20953172
- POU5F1 (POU class 5 homeobox 1): CollecTRI, DoRothEA, ExTRI, GEREDB, NTNU.Curated, PAZAR, SIGNOR, TRRUST; PMID 20953172
- PPHLN1 (periphilin 1): DoRothEA, PAZAR; PMID 20953172
- PPIE (peptidylprolyl isomerase E): DoRothEA, PAZAR; PMID 20953172
- PPM1H (protein phosphatase, Mg2+/Mn2+ dependent 1H): DoRothEA, PAZAR; PMID 20953172
- PPP1R3B (protein phosphatase 1 regulatory subunit 3B): DoRothEA, PAZAR; PMID 20953172
- PRDM14 (PR/SET domain 14): DoRothEA, PAZAR; PMID 20953172
- PRDM8 (PR/SET domain 8): DoRothEA, PAZAR; PMID 20953172
- PTPRN2 (protein tyrosine phosphatase receptor type N2): DoRothEA, PAZAR; PMID 20953172
- PTPRU (protein tyrosine phosphatase receptor type U): DoRothEA, PAZAR, ReMap; PMID 20953172
- RAI1 (retinoic acid induced 1): DoRothEA, PAZAR, ReMap; PMID 20953172
- RARA (retinoic acid receptor alpha): DoRothEA, PAZAR; PMID 20953172
- RASGRF1 (Ras protein specific guanine nucleotide releasing factor 1): DoRothEA, PAZAR, ReMap; PMID 20953172
- RB1CC1 (RB1 inducible coiled-coil 1): DoRothEA, PAZAR; PMID 20953172
- RBM24 (RNA binding motif protein 24): DoRothEA, PAZAR; PMID 20953172
- RC3H1 (ring finger and CCCH-type domains 1): DoRothEA, PAZAR; PMID 20953172
- RFX4 (regulatory factor X4): DoRothEA, PAZAR, ReMap; PMID 20953172
- RPA1 (replication protein A1): DoRothEA, PAZAR; PMID 20953172
- RUNX1 (RUNX family transcription factor 1): DoRothEA, PAZAR, ReMap; PMID 20953172
- SCG2 (secretogranin II): DoRothEA, PAZAR; PMID 20953172
- SENP1 (SUMO specific peptidase 1): DoRothEA, PAZAR; PMID 20953172
- SEZ6 (seizure related 6 homolog): DoRothEA, PAZAR; PMID 20953172
- SFXN1 (sideroflexin 1): DoRothEA, PAZAR; PMID 20953172
- SLC1A1 (solute carrier family 1 member 1): DoRothEA, PAZAR; PMID 20953172
- SLC6A11 (solute carrier family 6 member 11): DoRothEA, PAZAR; PMID 20953172
- SLC6A15 (solute carrier family 6 member 15): DoRothEA, PAZAR; PMID 20953172
- SSUH2 (ssu-2 homolog): DoRothEA, PAZAR; PMID 20953172
- ST14 (ST14 transmembrane serine protease matriptase): DoRothEA, PAZAR; PMID 20953172
- SYT1 (synaptotagmin 1): DoRothEA, PAZAR; PMID 20953172
- TBC1D20 (TBC1 domain family member 20): DoRothEA, PAZAR; PMID 20953172
- TBC1D9 (TBC1 domain family member 9): DoRothEA, HOCOMOCO, PAZAR; PMID 20953172
- TBL2 (transducin beta like 2): DoRothEA, PAZAR; PMID 20953172
- TBX5 (T-box transcription factor 5): DoRothEA, PAZAR; PMID 20953172
- TET2 (tet methylcytosine dioxygenase 2): DoRothEA, PAZAR; PMID 20953172
- TFAP2D (transcription factor AP-2 delta): DoRothEA, PAZAR; PMID 20953172
- TIGAR (TP53 induced glycolysis regulatory phosphatase): DoRothEA, PAZAR; PMID 20953172
- TMCO4 (transmembrane and coiled-coil domains 4): DoRothEA, PAZAR, ReMap; PMID 20953172
- TOMM34 (translocase of outer mitochondrial membrane 34): DoRothEA, PAZAR; PMID 20953172
- TP53AIP1 (tumor protein p53 regulated apoptosis inducing protein 1): DoRothEA, PAZAR; PMID 20953172
- TRIB2 (tribbles pseudokinase 2): DoRothEA, PAZAR; PMID 20953172
- TSPAN14 (tetraspanin 14): DoRothEA, PAZAR; PMID 20953172
- TSPAN15 (tetraspanin 15): DoRothEA, PAZAR; PMID 20953172
- TTLL7 (tubulin tyrosine ligase like 7): DoRothEA, PAZAR; PMID 20953172
- TTLL9 (tubulin tyrosine ligase like 9): DoRothEA, PAZAR; PMID 20953172
- UHRF2 (ubiquitin like with PHD and ring finger domains 2): DoRothEA, HOCOMOCO, PAZAR; PMID 20953172
- UNC45B (unc-45 myosin chaperone B): DoRothEA, PAZAR; PMID 20953172
- USP14 (ubiquitin specific peptidase 14): DoRothEA, PAZAR; PMID 20953172
- USP3 (ubiquitin specific peptidase 3): DoRothEA, PAZAR; PMID 20953172
- VPS37B (VPS37B subunit of ESCRT-I): DoRothEA, PAZAR; PMID 20953172
- VWC2L (von Willebrand factor C domain containing 2 like): DoRothEA, PAZAR; PMID 20953172
- WNT3A (Wnt family member 3A): DoRothEA, PAZAR, ReMap; PMID 20953172
- WNT8A (Wnt family member 8A): DoRothEA, HOCOMOCO, PAZAR; PMID 20953172
- WSB1 (WD repeat and SOCS box containing 1): DoRothEA, PAZAR; PMID 20953172
- WWOX (WW domain containing oxidoreductase): DoRothEA, PAZAR; PMID 20953172
- ZEB1 (zinc finger E-box binding homeobox 1): DoRothEA, HOCOMOCO, PAZAR; PMID 20953172
- ZFHX3 (zinc finger homeobox 3): DoRothEA, PAZAR; PMID 20953172
- ZNF436 (zinc finger protein 436): DoRothEA, PAZAR; PMID 20953172
- ZNF518B (zinc finger protein 518B): DoRothEA, PAZAR; PMID 20953172
- ZNF521 (zinc finger protein 521): DoRothEA, PAZAR; PMID 20953172
- ZNF664 (zinc finger protein 664): DoRothEA, PAZAR; PMID 20953172
